5-hydroxymethylfurfural degradation

Organisms with evidence: Methylovorus sp. MP688, Cupriavidus basilensis
Source: MetaCyc
The source copy stores no step order; order and directions below are inferred from shared metabolites.

Reactions in order:
1. 5-hydroxymethylfurfural + oxygen => furan-2,5-dicarbaldehyde + hydrogen peroxide (RXN-13090)
   enzyme: 5-hydroxymethylfurfural oxidase [Methylovorus sp. MP688], encoded by hmfH (MPQ_0130); cofactors: FAD
2. furan-2,5-dicarbaldehyde + H2O => 5-(dihydroxymethyl)furan-2-carbaldehyde (RXN-15852; spontaneous)
3. 5-(dihydroxymethyl)furan-2-carbaldehyde + oxygen => 5-formylfuran-2-carboxylate + hydrogen peroxide + H+ (RXN-13091)
   enzyme: 2-(dihydroxymethyl)-5-formylfuran oxidase [Methylovorus sp. MP688], encoded by hmfH (MPQ_0130); cofactors: FAD
4. 5-formylfuran-2-carboxylate + H2O => 5-(dihydroxymethyl)furan-2-carboxylate (RXN-15853; spontaneous)
5. 5-(dihydroxymethyl)furan-2-carboxylate + oxygen => H+ + furan-2,5-dicarboxylate + hydrogen peroxide (RXN-13092)
   enzyme: 2-carboxy-5-(dihydroxymethyl)furan oxidase [Methylovorus sp. MP688], encoded by hmfH (MPQ_0130); cofactors: FAD
6. H+ + furan-2,5-dicarboxylate => 2-furoate + CO2 (RXN-13093)
   enzyme: 2,5-furan decarboxylase [Cupriavidus basilensis], encoded by hmfF (D5KB58), hmfG (D5KB59)
7. coenzyme A + 2-furoate + ATP => 2-furoyl-CoA + diphosphate + AMP (EC 6.2.1.31; 2-FUROATE--COA-LIGASE-RXN)
   enzyme: furoyl-CoA synthetase [Cupriavidus basilensis], encoded by hmfD (D5KB54)
8. 2-furoyl-CoA + an oxidized unknown electron carrier + H2O => S-(5-hydroxy-2-furoyl)-CoA + a reduced unknown electron carrier (EC 1.3.99.8; 2-FUROYL-COA-DEHYDROGENASE-RXN)
   enzyme: furoyl-CoA dehydrogenase [Cupriavidus basilensis], encoded by hmfC (D5KB53) + hmfB (D5KB52) + hmfA (D5KB51)
9. S-(5-hydroxy-2-furoyl)-CoA + H2O => 2-oxoglutaryl-CoA + H+ (RXN-15042)
   no enzyme is linked to this step in the database
10. 2-oxoglutaryl-CoA + H2O => H+ + 2-oxoglutarate + coenzyme A (EC 3.1.2.-; RXN-13098)
   enzyme: 2-oxoglutaroyl-CoA hydrolase [Cupriavidus basilensis], encoded by hmfE (D5KB55)

Genes (8): hmfH, hmfF, hmfG, hmfD, hmfC, hmfB, hmfA, hmfE

Identifier: PWY-6995
Pathway class: Secondary Metabolite Degradation
Expected taxonomic range: Bacteria
